Organism: Mycobacterium bovis (strain ATCC BAA-935 / AF2122/97)

Member: FO synthase, gene fbiC (BQ2027_MB1206), UniProt Q7U0G9, EC 4.3.1.32, 2.5.1.147
  5-amino-6-(D-ribitylamino)uracil + L-tyrosine + S-adenosyl-L-methionine = 5-amino-5-(4-hydroxybenzyl)-6-(D-ribitylimino)-5,6-dihydrouracil + 2-iminoacetate + 5'-deoxyadenosine + L-methionine + H(+) [RHEA:55200]
  5-amino-5-(4-hydroxybenzyl)-6-(D-ribitylimino)-5,6-dihydrouracil + S-adenosyl-L-methionine = 7,8-didemethyl-8-hydroxy-5-deazariboflavin + 5'-deoxyadenosine + L-methionine + NH4(+) + H(+) [RHEA:55204]
  Cofactors: [4Fe-4S] cluster

Pathway: coenzyme F0 biosynthesis (cofactor biosynthesis) in Mycobacterium bovis (strain ATCC BAA-935 / AF2122/97).
